Silver Drug Metabolism Action Pathway (SMP0144906, PW146574)

Organism: Homo sapiens
Category: Metabolite Pathway / Drug Action

Compounds and other labels in the diagram
Silver